gingerenone A
Mus musculus, Comparative Toxicogenomics Database, MeSH C000604237

Gingerenone A results in increased expression of mRNA:
- Cpt2, Nrf1, Ppara, Ppargc1a, Tfam (PMID 28556482)

Gingerenone A results in decreased expression of mRNA:
- Ccl2, Tnf (PMID 28556482)

Gingerenone A results in increased expression of protein:
- Cpt1a, Ppargc1a (PMID 28556482)

Gingerenone A results in decreased expression of protein:
- Fas, Srebf1 (PMID 28556482)

Interactions in context:
- gingerenone A promotes the reaction [Dietary Fats results in increased expression of ADIPOQ mRNA] (PMID 28556482)
- gingerenone A promotes the reaction [INS protein results in increased phosphorylation of AKT1 protein] (PMID 30296358)
- gingerenone A inhibits the reaction [Dietary Fats results in increased expression of CCL2 mRNA] (PMID 28556482)
- gingerenone A inhibits the reaction [Dietary Fats results in increased expression of CD68 mRNA] (PMID 28556482)
- gingerenone A inhibits the reaction [INS protein results in increased expression of CEBPA protein] (PMID 28556482)
- gingerenone A inhibits the reaction [INS protein results in increased expression of FAS protein] (PMID 28556482)
- gingerenone A inhibits the reaction [Dextran Sulfate results in decreased expression of GPX4 mRNA] (PMID 36135333)
- gingerenone A inhibits the reaction [Dextran Sulfate results in decreased expression of GPX4 protein] (PMID 36135333)
- gingerenone A inhibits the reaction [Dextran Sulfate results in decreased expression of HMOX1 protein] (PMID 36135333)
- gingerenone A inhibits the reaction [Dextran Sulfate results in increased expression of IL1B protein] (PMID 36135333)
- gingerenone A inhibits the reaction [Dextran Sulfate results in increased expression of IL6 protein] (PMID 36135333)
- gingerenone A affects the reaction [INS protein results in increased phosphorylation of RPS6KB1 protein] (PMID 30296358)
- gingerenone A inhibits the reaction [INS protein results in increased expression of PPARG protein] (PMID 28556482)
- gingerenone A inhibits the reaction [INS protein results in increased phosphorylation of RPS6 protein] (PMID 30296358)
- gingerenone A promotes the reaction [INS protein results in increased phosphorylation of MAPK1 protein] (PMID 30296358)
- gingerenone A promotes the reaction [INS protein results in increased phosphorylation of MAPK3 protein] (PMID 30296358)
- gingerenone A promotes the reaction [PIK3R1 protein binds to IRS1 protein] (PMID 30296358)
- gingerenone A inhibits the reaction [Dietary Fats results in increased expression of ITGAX mRNA] (PMID 28556482)
- gingerenone A inhibits the reaction [Dietary Fats results in decreased phosphorylation of LIPE protein] (PMID 28556482)
- gingerenone A promotes the reaction [Dietary Fats results in increased expression of MRC1 mRNA] (PMID 28556482)
- gingerenone A inhibits the reaction [Dextran Sulfate results in decreased expression of NFE2L2 protein] (PMID 36135333)
- gingerenone A inhibits the reaction [Dextran Sulfate results in decreased expression of NQO1 protein] (PMID 36135333)
- gingerenone A inhibits the reaction [Dextran Sulfate results in increased expression of TNF protein] (PMID 36135333)
- gingerenone A inhibits the reaction [Dietary Fats results in increased expression of TNF mRNA] (PMID 28556482)

Effects on cell and tissue processes:
- gingerenone A inhibits the reaction [Dietary Fats results in increased adipose tissue development], in Adipose Tissue (PMID 28556482)
- gingerenone A inhibits the reaction [INS protein results in increased fat cell differentiation], in 3T3-L1 Cells (PMID 28556482)
- gingerenone A promotes the reaction [[INS protein results in increased glucose import in response to insulin stimulus] which results in increased uptake of Glucose], in 3T3-L1 Cells (PMID 30296358)
- gingerenone A inhibits the reaction [INS protein results in increased lipid droplet formation], in 3T3-L1 Cells (PMID 28556482)
- gingerenone A inhibits the reaction [Dietary Fats results in increased macrophage chemotaxis], in Adipose Tissue, White (PMID 28556482)
- gingerenone A results in decreased macrophage chemotaxis, in RAW 264.7 Cells (PMID 28556482)
- gingerenone A inhibits the reaction [Dietary Fats results in increased positive regulation of cytokine production involved in inflammatory response], in Adipose Tissue, White (PMID 28556482)
- gingerenone A inhibits the reaction [Dextran Sulfate results in increased positive regulation of ferroptosis], in Liver (PMID 36135333)
- gingerenone A results in decreased viral life cycle, in Lung (PMID 33050000)
